Automatic matches of the figure's words to Homo sapiens gene names (unchecked): ADO, BAX, BCL2

Caption: a The TME of solid tumors has the common characteristic of hypoxia (1% O2), which is due to a low supply of nutrients and oxygen. Hypoxia induces HIF-1α expression in tumor cells. This, in turn, acts on transcriptional factors, inhibiting the expression of AK, which performs the conversion of Ado into AMP, and favoring the expression of the enzymes CD39 and CD73, which act on cell membrane, converting ATP to AMP, and then to Ado, respectively. The increase of Ado in the extracellular medium by the action of CD73 causes a greater activation of ARs and promotes immunosuppression in the TME, making the control of the CD73 actions a therapeutic target. Low glucose levels and low pH, as well as cytokines, such as TGF-β, IFNs, and TNF-α, positively influence CD73 activity. Anti-CD73 mAb and shRNA for CD73 control and inhibit CD73 activity. b The activation of the A1 receptor in an ER positive BC cell line (MCF-7) promotes reduction in the number of caspases and in the regulatory protein of the cell cycle p53, favoring the survival of these tumor cells. However, in this same cell line, activation of the A3 receptor, which can occur by agonists such as Ado and CI-BI-MECA, promotes (1) the decrease in the activity of the ERK1/2 signaling pathway, decreasing the number of complexes cyclin D1-CDK4, which are related to cell cycle progression; (2) regulation of the Bax/Bcl2 pathway, causing an increase in the level of caspases-6; and (3) decrease in the activity of the Hedgehog signaling pathway. Performance through these three pathways will promote cell death. c The activation of A2A and A2B receptors in the endothelial cells of the TME promotes an increase in VEGF and in the bFGF, favoring angiogenesis. d In an ER negative BC cell line (MDA-MB-231), activation of A2B receptors by Ado regulates the Raf/MEK/ERK pathways, producing an increase in ERK1/2, FOXM1, c-Myc proteins, which are involved in the cell cycle control. Furthermore, stimulation of this receptor leads to an increase in AC, which promotes an increase in intracellular levels of cAMP, which activates PKA. Both A2B pathways will promote the survival, proliferation, and migration of tumor cells
Paper: Targeting the purinergic pathway in breast cancer and its therapeutic applications. Julia Beatrice de Araújo, et al. Purinergic Signal. 2021 Feb 12 :1-22. PMC7879595, F1
Pathway figure: The TME of solid tumors has the common characteristic of hypoxia (1% O2), which is due to a low supply of nutrients and oxygen
